Reaction: Acetyl-CoA + Anthranilate <-> Coenzyme A + N-Acetylanthranilate (SABIO-RK)

Escherichia coli: N-hydroxyarylamine O-acetyltransferase (EC 2.3.1.118).
  Anthranilate + Acetyl-CoA => N-Acetylanthranilate + Coenzyme A; rate law Ping Pong Bi Bi; recombinant; pH 7.4, 37 °C; Vmax 5e-06 mol s^-1 g^-1, concentration(Acetyl-CoA) 0.0005 M, Vmax/Km(Anthranilate) 0.01033 l g^-1 s^-1, Km(Anthranilate) 0.00048 M, concentration(Anthranilate) 0 to 0.002 M